References for The Putative Holin-2 (PH-2) Family (TC 9.B.154)

Xu, Q., A. Bateman, R.D. Finn, P. Abdubek, T. Astakhova, H.L. Axelrod, C. Bakolitsa, D. Carlton, C. Chen, H.J. Chiu, M. Chiu, T. Clayton, D. Das, M.C. Deller, L. Duan, K. Ellrott, D. Ernst, C.L. Farr, J. Feuerhelm, J.C. Grant, A. Grzechnik, G.W. Han, L. Jaroszewski, K.K. Jin, H.E. Klock, M.W. Knuth, P. Kozbial, S.S. Krishna, A. Kumar, D. Marciano, D. McMullan, M.D. Miller, A.T. Morse, E. Nigoghossian, A. Nopakun, L. Okach, C. Puckett, R. Reyes, C.L. Rife, N. Sefcovic, H.J. Tien, C.B. Trame, H. van den Bedem, D. Weekes, T. Wooten, K.O. Hodgson, J. Wooley, M.A. Elsliger, A.M. Deacon, A. Godzik, S.A. Lesley, and I.A. Wilson. (2010). Bacterial pleckstrin homology domains: a prokaryotic origin for the PH domain. J. Mol. Biol. 396: 31-46.